A pathway curated in 1 organisms.

Members:
- Pinosylvin synthase (EC 2.3.1.146), 1 protein: (E)-cinnamoyl-CoA + 3 malonyl-CoA + 3 H(+) = (E)-pinosylvin + 4 CO2 + 4 CoA; 3-phenylpropanoyl-CoA + 3 malonyl-CoA + 3 H(+) = dihydropinosylvin + 4 CO2 + 4 CoA

Pathway: hydropinosylvin biosynthesis (phytoalexin biosynthesis).
